A compound

[Properties]
Formula: C24H40O5
Exact mass: 408.2876
Mol weight: 408.57

[Pathways]
Secondary bile acid biosynthesis (map00121)

[Classification]
Lipids > ST  Sterol lipids > ST04 Bile acids and derivatives > ST0401 C24 bile acids, alcohols, and derivatives

This compound is omega-Muricholate.
KEGG compound C17727
Also called: omega-Muricholic acid

[Cross-references]
PubChem: 96024057
ChEBI: 81299
LIPIDMAPS: LMST04010065
J-GLOBAL: J472.758D
